Automatic matches of the figure's words to Homo sapiens gene names (unchecked): CYP27A1, CYP8B1, CYP7B1, MICE
Automatic matches of the figure's words to Mus musculus gene names (unchecked): Cyp27a1, Bmca, Cyp8b1, Cyp7b1, Cyp2c70

Caption: Human and mouse bile acid synthesis and conjugation. Cholesterol catabolism results in the creation of primary bile acids (BAs) through either the classical pathway, accomplished by Cytochrome P450 7A1 (CYP7A1), or the alternative/acidic pathway, conducted by Cytochrome P450 27A1 (CYP27A1). Alteration by various cytochrome P450 family of enzymes allows for the creation of cholic acid (CA) and chenodeoxycholic acid (CDCA). Primary BAs can become conjugated to glycine or taurine prior to secretion to the biliary ductules. Deconjugation and reconjugation occurs in the distal ileum through bacterial intervention creating secondary BAs: lithocholic acid (LCA) or deoxycholic acid (DCA). Mice have additional primary BAs: Ursodeoxycholic acid (UDCA) and α- and β-muricholic acid. The murine specific primary BAs created by cytochrome P450 2C70 (CYP2C70) can also be conjugated to glycine or taurine prior to secretion into bile duct and alteration by gut microbiota into secondary BAs. Figure reprinted with permission from Molinaro et al. Trends Endocrinol Metab.
Paper: Bile Acid Receptor Therapeutics Effects on Chronic Liver Diseases. Vik Meadows, et al. Front Med (Lausanne). 2020;7:15. PMC7000431, F1
Pathway figure: Human and mouse bile acid synthesis and conjugation
